# capsule polysaccharide degradation locus of Bacteroides thetaiotaomicron (PUL0258)

Experimentally studied polysaccharide utilization locus (dbCAN-PUL).
Substrate: capsule polysaccharide
Direction: degradation
Organism: Bacteroides thetaiotaomicron
Genome: AE015928.1, 2033844-2043461
Loci: BT_1643-BT_1652
Evidence: gene chips
PMID: 23996813
CAZyme families: GT2,GT2,GT2,GT25
Paper: Regulated expression of polysaccharide utilization and capsular biosynthesis loci in biofilm and planktonic Bacteroides thetaiotaomicron during growth in chemostats. 23996813, Biotechnol Bioeng. 2014 Jan;111(1):165-73. doi: 10.1002/bit.24994. Epub 2013 Jul 30.

Bacteroides thetaiotaomicron is a prominent member of the human distal gut microbiota that specializes in breaking down diet and host-derived polysaccharides. While polysaccharide utilization has been well studied in B. thetaiotaomicron, other aspects of its behavior are less well characterized, including the factors that allow it to maintain itself in the gut. Biofilm formation may be a mechanism for bacterial retention in the gut. Therefore, we used custom GeneChips to compare the transcriptomes of biofilm and planktonic B. thetaiotaomicron during growth in mono-colonized chemostats. We identified 1,154 genes with a fold-change greater than 2, with confidence greater than or equal to 95%. Among the prominent changes observed in biofilm populations were: (i) greater expression of genes in polysaccharide utilization loci that are involved in foraging of O-glycans normally found in the gut mucosa; and (ii) regulated expression of capsular polysaccharide biosynthesis loci. Hierarchical clustering of the data with different datasets, which were obtained during growth under a range of conditions in minimal media and in intestinal tracts of gnotobiotic mice, revealed that within this group of differentially expressed genes, biofilm communities were more similar to the in vivo samples than to planktonic cells and exhibited features of substrate limitation. The current study also validates the use of chemostats as an in vitro "gnotobiotic" model to study gene expression of attached populations of this bacterium. This is important to gut microbiota research, because bacterial attachment and the consequences of disruptions in attachment are difficult to study in vivo.

Genes in order:

BT_1643, 1-186 (-)
BT_1644, 190-816 (-): transporter, TC 9.B.18.1.3
BT_1645, 845-1654 (-): CAZyme, GT2_Glycos_transf_2 + GT2
BT_1646, 1671-2582 (-): CAZyme, GT2_Glycos_transf_2 + GT2
BT_1647, 2579-3877 (-)
BT_1648, 3868-4860 (-): CAZyme, GT2_Glycos_transf_2 + GT2
BT_1649, 4867-5544 (-): CAZyme, GT25
BT_1650, 5641-6798 (-)
BT_1651, 6805-8166 (-)
BT_1652, 8176-9618 (-): transporter, TC 2.A.66.2.23